3-O-Methylphospho-alpha-D-Man-(1->2)-alpha-D-Man-(1->2)-[alpha-D-Man-(1->3)-alpha-D-Man-(1->3)-alpha-D-Man-(1->2)-alpha-D-Man-(1->2)]n-alpha-D-Man-(1->3)-alpha-D-Man-(1->3)-alpha-D-Man-(1->3)-alpha-D-GlcNAc-diphospho-ditrans,octacis-undecaprenol
KEGG compound C20763

Properties:
Formula: C94H158NO40P3(C24H40O20)n

Reactions:
S-Adenosyl-L-methionine + 3-O-Phospho-alpha-D-Man-(1->2)-alpha-D-Man-(1->2)-[alpha-D-Man-(1->3)-alpha-D-Man-(1->3)-alpha-D-Man-(1->2)-alpha-D-Man-(1->2)]n-alpha-D-Man-(1->3)-alpha-D-Man-(1->3)-alpha-D-Man-(1->3)-alpha-D-GlcNAc-diphospho-ditrans,octacis-undecaprenol <=> S-Adenosyl-L-homocysteine + 3-O-Methylphospho-alpha-D-Man-(1->2)-alpha-D-Man-(1->2)-[alpha-D-Man-(1->3)-alpha-D-Man-(1->3)-alpha-D-Man-(1->2)-alpha-D-Man-(1->2)]n-alpha-D-Man-(1->3)-alpha-D-Man-(1->3)-alpha-D-Man-(1->3)-alpha-D-GlcNAc-diphospho-ditrans,octacis-undecaprenol (R10658, EC 2.1.1.294)

Classification:
Lipids > PR  Prenol lipids > PR03 Polyprenols > PR0303 Bactoprenol diphosphates

Cross-references:
PubChem: 254741231
